Roles of Slit/Robo in angiogenesis
The Role of the Slit/Robo Signaling Pathway. Mingfu Tong, et al. J Cancer. 2019;10(12):2694-2705. PMC6584916, F7

Roles of Slit/Robo in angiogenesis. Slits/Robos can alternatively bind with Robo1 or Robo4 or cooperate with VEGF to balance vascular vessel development.

Automatic matches of the figure's words to Homo sapiens gene names (unchecked): SLIT2, ROBO4, ROBO1, UNC5B
